Organism: Escherichia coli K-12 MG1655
Source: EcoCyc 27.1

Reactions in order:
1. D-sorbitol 6-phosphate + NAD+ <=> keto-D-fructose 6-phosphate + NADH + H+ (EC 1.1.1.140)
   enzyme: sorbitol-6-phosphate 2-dehydrogenase, encoded by srlD (b2705); inhibited by N-ethylmaleimide, 5-phospho-D-arabinonohydroxamate, D-mannopyranose 6-phosphate, diethylpyrocarbonate, 5-phospho-D-arabinonate; Km keto-D-fructose 6-phosphate 568 µM, D-sorbitol 6-phosphate 3300 µM, NAD+ 200 µM, NADH 25 µM; evidence: experimental, PMID 6384188, 16791965
2. an [HPr protein]-Nπ-phospho-L-histidine [in] + galactitol [out] => galactitol 1-phosphate [in] + an [HPr]-L-histidine [in] (EC 2.7.1.200; location: inner membrane (sensu Gram-negative Bacteria))
   enzyme: transport of D-galactitol, encoded by gatA (b2094) + gatB (b2093) + gatC (b2092); Km galactitol 3.3 µM; evidence: computational, experimental, PMID 1100602, 8955298
3. galactitol 1-phosphate + NAD+ <=> keto-D-tagatose 6-phosphate + NADH + H+ (EC 1.1.1.251)
   enzyme: galactitol-1-phosphate 5-dehydrogenase, encoded by gatD (b2091); cofactors: Zn2+; Km galactitol 1-phosphate 160 µM, galactitol 26000 µM, galactitol 25800 µM, keto-D-tagatose 6-phosphate 1000 µM, galactitol 1-phosphate 300 µM; kcat galactitol 37 /s, keto-D-tagatose 6-phosphate 19500 /s, galactitol 1-phosphate 8800 /s; evidence: experimental, PMID 1100608, 325390, 22979983, 26143925. Note: The enzyme is specific for L-galactitol 1-phosphate. No activity with D-galactitol 1-phosphate has been observed [PMID 26143925].
4. keto-D-tagatose 6-phosphate <=> D-tagatofuranose 6-phosphate (spontaneous)
5. D-tagatofuranose 6-phosphate + ATP => H+ + D-tagatofuranose 1,6-bisphosphate + ADP (EC 2.7.1.144)
   enzyme: tagatose-6-phosphate kinase, encoded by pfkB (b1723); Km D-tagatofuranose 6-phosphate 5900 µM; evidence: experimental, PMID 149128
6. D-tagatofuranose 1,6-bisphosphate => glycerone phosphate + D-glyceraldehyde 3-phosphate (EC 4.1.2.40)
   enzyme: tagatose-1,6-bisphosphate aldolase, encoded by gatY (b2096); activated by putative tagatose-1,6-bisphosphate aldolase 2 chaperone; Km D-tagatofuranose 1,6-bisphosphate 300 µM; evidence: experimental, PMID 8955298, 11976750
   enzyme: tagatose-1,6-bisphosphate aldolase, encoded by kbaY (b3137); cofactors: Zn2+; activated by putative tagatose-1,6-bisphosphate aldolase 1 chaperone; Km D-tagatofuranose 1,6-bisphosphate 260 µM; kcat D-tagatofuranose 1,6-bisphosphate 4.66667 /s; evidence: experimental, PMID 10712619, 11976750, 12626743. Note: The enzyme is highly specific for tagatose-1,6-bisphosphate over its diastereoisomer fructose-1,6-bisphosphate [PMID 10712619].
7. D-mannitol 1-phosphate + NAD+ <=> H+ + β-D-fructofuranose 6-phosphate + NADH (EC 1.1.1.17)
   enzyme: mannitol-1-phosphate 5-dehydrogenase, encoded by mtlD (b3600); inhibited by AMP (competitive), ADP (competitive), ATP (competitive), p-chloromercuribenzoate; Km D-mannitol 1-phosphate 800 µM, NADH 10 µM, NAD+ 200 µM; kcat β-D-fructofuranose 6-phosphate 240 /s, D-mannitol 1-phosphate 190 /s; evidence: experimental, PMID 185137, 4559737, 6801648, 6384188, 3545182, 2111176. Note: The enzyme was initially purified from E. coli B [PMID 13295236] and Crooks.  The forward and reverse reactions have different pH optima; enzyme kinetic data shown below for each substrate are at their respective optimum pH. The full set of results is reported in [PMID 2111176].
8. fructose 1,6-bisphosphate + H2O => β-D-fructofuranose 6-phosphate + phosphate (EC 3.1.3.11; location: periplasmic space (sensu Gram-negative Bacteria), cytosol)
   enzyme: fructose-1,6-bisphosphatase, encoded by glpX (b3925); cofactors: Mn2+; activated by phosphoenolpyruvate; inhibited by phosphate (competitive), Li+, ADP; Km fructose 1,6-bisphosphate 70 µM, fructose 1,6-bisphosphate 35 µM; kcat fructose 1,6-bisphosphate 5.7 /s; evidence: experimental, PMID 10986273, 19073594. Note: Substrate binding shows positive cooperativity, with a Hill coefficient of ~2.0 [PMID 19073594].  In contrast to [PMID 10986273], [PMID 19073594] saw no effect of AMP, ADP, PEP, and glycerol 3-phosphate on enzymatic activity.  The enzyme had low activity toward glucose 1,6-bisphosphate. Non-substrates included ribulose 1,5-bisphosphate, fructose 2,6-bisphosphate, and fructose 1-phosphate. Of several divalent ions tested, only Mn2+ served as cofactor. Activity was stimulated 20% by 20 mM KCl [PMID 19073594].
   enzyme: fructose-1,6-bisphosphatase, encoded by yggF (b2930); cofactors: Mn2+; activated by L-dithiothreitol; inhibited by potassium chloride, Li+, ATP, phosphate; Km fructose 1,6-bisphosphate 100 µM; kcat fructose 1,6-bisphosphate 2.5 /s; evidence: experimental, PMID 19073594. Note: Substrate binding shows positive cooperativity, with a Hill coefficient of ~2.0 [PMID 19073594].  The enzyme had low activity toward glucose 1,6-bisphosphate. Non-substrates included ribulose 1,5-bisphosphate, fructose 2,6-bisphosphate, and fructose 1-phosphate. Of several divalent ions tested, only Mn2+ served as cofactor [PMID 19073594].  Addition of 1 mM dithiothreitol increased the activity 40-50%, whereas 1 mM ATP reduced the activity by 40%. Addition of 1 mM AMP, ADP, PEP, and glycerol 3-phosphate had no significant effect on activity [PMID 19073594].
   enzyme: fructose 1,6-bisphosphatase, encoded by ybhA (b0766); cofactors: Mg2+; Km fructose 1,6-bisphosphate 2400 µM; kcat fructose 1,6-bisphosphate 5.3 /s; evidence: experimental, PMID 16990279, 16889420. Note: The phosphatase and phosphotransferase activities of YbhA toward different sugars and sugar phosphates were demonstrated using enzyme assays and metabolic profiling by capillary electrophoresis-mass spectrometry (CE-MS). Relative to its phosphatase activity, YbhA showed very low phosphotransferase activity as detected by CE-MS assay using glycerol as substrate and inorganic phosphate as donor. Other phosphate donors included the monophosphates AMP, ribose-5-phosphate, and glucose-6-phosphate, whereas nucleotide di- and triphosphates could not act as donor [PMID 16889420].
   enzyme: fructose-1,6-biphosphate phosphatase, encoded by phoA (b0383); evidence: experimental
   enzyme: fructose-1,6-bisphosphatase, encoded by fbp (b4232); cofactors: Mg2+; activated by citrate, sulfate, phosphoenolpyruvate; inhibited by AMP (noncompetitive), β-D-fructose 2,6-bisphosphate (competitive), β-D-glucose 6-phosphate, phosphoenolpyruvate; Km fructose 1,6-bisphosphate 5 µM, fructose 1,6-bisphosphate 15.4 µM; kcat fructose 1,6-bisphosphate 14.6 /s; evidence: experimental, PMID 6312898, 6324777, 11825604, 4302393. Note: The enzyme shows substrate inhibition by fructose1,6-bisphosphate at concentrations above 0.05mM [PMID 6312898].  Values for kinetic parameters were shown to vary with assay protocol [PMID 17314096].
   follows step 9
9. β-D-fructofuranose 6-phosphate + ATP => H+ + ADP + fructose 1,6-bisphosphate (EC 2.7.1.11)
   enzyme: 6-phosphofructokinase, encoded by pfkA (b3916); cofactors: Mg2+; activated by β-D-fructofuranose 6-phosphate, GDP (allosteric), ADP (allosteric); inhibited by phosphoenolpyruvate (allosteric); Km β-D-fructofuranose 6-phosphate 30 µM, ATP 60 µM; evidence: experimental, PMID 4344916, 4268865, 123852, 4229913, 149128, 1828369, 1832014, 122902, 70226. Note: Catalytic properties of phosphofructokinase were initially studied using the enzyme from E. coli B, e.g. by [PMID 14275132].  The enzyme is able to catalyze the reverse reaction, synthesis of ATP, in vitro, but not in vivo [PMID 149128, 1304907].
   enzyme: 6-phosphofructokinase, encoded by pfkB (b1723); cofactors: Mg2+; activated by PTSH-MONOMER (allosteric); inhibited by GTP, ATP (allosteric), K+, citrate, fructose 1,6-bisphosphate (competitive), phosphoenolpyruvate, phosphate; Km β-D-fructofuranose 6-phosphate 13 µM, ATP 20 µM, fructose 1,6-bisphosphate 140 µM; evidence: experimental, PMID 149128, 70226, 4268865, 18501195, 20887711, 21147773, 23823238, 28634232, 29307493. Note: The reverse reaction proceeds at ~1% of the rate of the forward reaction and is sensitive to inhibition by ATP [PMID 149128]. A graphical method has been developed for direct determination of the inhibition constants and the reaction rate constant of substrate inhibition. The method is applicable to both complete and partial types of substrate inhibition and was validated using ATP inhibition of E. coli Pfk-2 [PMID 26120509].  Mn2+ can substitute for Mg2+ as the divalent metal cofactor [PMID 20887711].  In the presence of unphosphorylated HPr, the Khalf for fructose-6-phosphate is decreased from 0.49 to 0.08 [PMID 28634232].
10. fructose 1,6-bisphosphate <=> glycerone phosphate + D-glyceraldehyde 3-phosphate (EC 4.1.2.13)
   enzyme: fructose-bisphosphate aldolase, encoded by fbaB (b2097); activated by citrate, 2-oxoglutarate, sn-glycerol 3-phosphate, phosphoenolpyruvate; inhibited by borohydride (irreversible), borohydride, glycerone phosphate; Km fructose 1,6-bisphosphate 20 µM; kcat fructose 1,6-bisphosphate 0.216667 /s; evidence: experimental, PMID 9531482. Note: Reduction by borohydride in the presence of fructose 1,6-bisphosphate or dihydroxyacetone phosphate irreversibly inhibits the enzyme. EDTA is not a inhibitor. Activation by several compounds tested was strongly pH-dependent. Fructose 1-phosphate is slowly cleaved and is not affected by activator compounds [PMID 348198].  The enzymes described in [PMID 4198624, 348198] refer to E. coli Crookes' strain.
   enzyme: fructose bisphosphate aldolase, encoded by fbaA (b2925); cofactors: Zn2+; activated by K+, ammonium; inhibited by Ni2+, EDTA; Km fructose 1,6-bisphosphate 240 µM; kcat fructose 1,6-bisphosphate 10.3333 /s; evidence: experimental, PMID 6996735, 8436219, 7872790, 8771208. Note: The enzymes described in [PMID 4198624, 417719] were purified from E. coli Crookes' strain.   Activation of the E. coli enzyme by NH4+ or K+ was cited in [PMID 8836102] as a personal communication.
11. glycerone phosphate <=> D-glyceraldehyde 3-phosphate (EC 5.3.1.1)
   enzyme: triose-phosphate isomerase, encoded by tpiA (b3919); inhibited by 2-phosphoglycolate (competitive); Km D-glyceraldehyde 3-phosphate 1030 µM; kcat D-glyceraldehyde 3-phosphate 8700 /s, D-glyceraldehyde 3-phosphate 9000 /s; evidence: experimental, PMID 8309937, 25068617, 9442062. Note: S-phenyl-p-toluenethiosulfonate and methyl metanethiosulfonate are not inhibitors of the E. coli enzyme [PMID 8898895].
12. D-glyceraldehyde 3-phosphate + phosphate + NAD+ <=> H+ + 1,3-bisphospho-D-glycerate + NADH (EC 1.2.1.12)
   enzyme: glyceraldehyde-3-phosphate dehydrogenase, encoded by gapA (b1779); activated by arsenate; inhibited by iodoacetate; Km D-glyceraldehyde 3-phosphate 890 µM, NAD+ 45 µM, phosphate 530 µM; evidence: experimental, PMID 10190977. Note: The pH optimum was 8.8 in sodium pyrophosphate buffer, and 8.0 in Tris-chloride or triethanolamine-chloride buffer [PMID 4326214]. The enzyme shows esterase activity with p-nitrophenyl acetate as substrate. The esterase activity is inhibited by AMP, ADP and ATP [PMID 4326214].  The enzyme is inhibited by various dihydropyrazine derivatives and the inhibition can be reversed by several sulfhydryl compounds [PMID 20190396].
   follows step 10
13. 1,3-bisphospho-D-glycerate + ADP <=> 3-phospho-D-glycerate + ATP (EC 2.7.2.3)
   enzyme: phosphoglycerate kinase, encoded by pgk (b2926); cofactors: Mg2+; activated by 3-phospho-D-glycerate, ATP; evidence: experimental, PMID 4932978, 367367. Note: MgATP is the phosphate donor in for 3-phospho-D-glycerate [PMID 367367].
14. 3-phospho-D-glycerate <=> 2-phospho-D-glycerate (EC 5.4.2.11)
   enzyme: phosphoglycerate mutase, encoded by gpmA (b0755); cofactors: 2,3-diphospho-D-glycerate; inhibited by vanadate, K+, phosphate; Km 2-phospho-D-glycerate 190 µM, 3-phospho-D-glycerate 200 µM; kcat 3-phospho-D-glycerate 330 /s, 2-phospho-D-glycerate 220 /s; evidence: experimental, PMID 10437801, 21187861, 4932978, 22978366. Note: The kcat and Km values in the forward and reverse directions have been measured [PMID 10437801].
15. 3-phospho-D-glycerate <=> 2-phospho-D-glycerate (EC 5.4.2.12)
   enzyme: 2,3-bisphosphoglycerate-independent phosphoglycerate mutase, encoded by gpmM (b3612); cofactors: Mn2+; Km 2-phospho-D-glycerate 97 µM, 3-phospho-D-glycerate 210 µM; evidence: experimental, PMID 4932978, 10437801, 21187861. Note: The kcat and Km values in the forward and reverse directions have been measured [PMID 10437801].
   follows step 13
16. 2-phospho-D-glycerate <=> phosphoenolpyruvate + H2O (EC 4.2.1.11)
   enzyme: enolase, encoded by eno (b2779); cofactors: Mg2+; inhibited by fluoride; Km 2-phospho-D-glycerate 100 µM; evidence: experimental, PMID 11676541. Note: The data from [PMID 4942326] are for the E. coli B enzyme. Fluoride inhibition occurs in the presence of phosphate. EDTA caused an irreversible loss of enolase activity, suggesting destabilization of the enzyme in the absence of Mg2+ [PMID 4942326].
   follows step 14
17. H+ + ADP + phosphoenolpyruvate => pyruvate + ATP (EC 2.7.1.40)
   enzyme: pyruvate kinase, encoded by pykA (b1854); cofactors: K+, Mg2+; activated by D-ribose 5-phosphate, AMP (allosteric), D-glucose 6-phosphate; inhibited by phosphate (noncompetitive); Km ADP 170 µM, phosphoenolpyruvate 100 µM; evidence: experimental, PMID 4890755, 122902, 193572. Note: The data from [PMID 173700] are for E. coli B.
   enzyme: pyruvate kinase, encoded by pykF (b1676); cofactors: K+, Mg2+; activated by PTSH-MONOMER (allosteric), Ca2+, fructose 1,6-bisphosphate (allosteric); inhibited by ATP, succinyl-CoA, GTP, Ca2+; evidence: experimental, PMID 4588693, 10751408. Note: The enzyme requires both divalent (Mg2+, Mn2+) and monovalent (K+) cations. The 5'-diphosphates of guanosine, inosine, uridine and cytidine can also serve as phospho acceptors [PMID 2379684, 4588693].
   follows step 18
18. H2O + pyruvate + ATP <=> 2 H+ + phosphate + phosphoenolpyruvate + AMP (EC 2.7.9.2)
   enzyme: phosphoenolpyruvate synthetase, encoded by ppsA (b1702); cofactors: Mg2+; inhibited by p-hydroxymercuribenzoate, phosphoenolpyruvate, oxalate, 2-oxoglutarate, ADP, fluoride, AMP, oxaloacetate; Km phosphate 10400 µM, pyruvate 83 µM, ATP 28 µM; evidence: experimental, PMID 5322808, 4383555, 4383554, 2986676, 4572512, 4572511, 4319237, 4860971. Note: Only the enzyme from E. coli B has been biochemically characterized [PMID 2986676, 5322808, 4383554, 4572511, 4572512, 4319237, 4319238, 16880, 4293109, 4860971]. The sequences of the E. coli B and K-12 enzymes are 99% identical.  The pH optimum in vitro is 8.4 in the PEP forming direction. At pH 6.8 pyruvate is formed [PMID 4293109]. The enzyme utilized 3-fluoropyruvate, but at a much slower rate.

Genes (30): srlD, gatA, gatB, gatC, gatD, pfkB, gatY, kbaY, mtlD, glpX, yggF, ybhA, phoA, fbp, pfkA, fbaB, fbaA, tpiA, gapA, pgk, gpmA, gpmM, eno, pykA, pykF, ppsA, yigL, yidA, hxpA, ybiV

The pathway described above is: superpathway of hexitol degradation (bacteria)

Identifier: HEXITOLDEGSUPER-PWY
Pathway class: Sugar Alcohols Degradation
Sub-pathways: galactitol degradation; glycolysis II (from fructose 6-phosphate); mannitol degradation I; D-sorbitol degradation II

Summary:
Of the ten existing hexitols (allitol, D-altritol, L-altritol, D-sorbitol, L-sorbitol, D-mannitol, L-mannitol, D-Iditol, L-iditol and galactitol) only three occur naturally - D-mannitol, D-sorbitol (also known as D-glucitol), and galactitol (owing to symmetry, D- and L-galactitol are identical). D-mannitol is the most abundant polyol in nature, and is found in bacteria, fungi, algae, lichens and vascular plants.

All three naturally-occurring hexitols can be utilized by bacteria as a total source of carbon and energy. Each of these hexitols enters the cell via a specific phosphotransferase system, so the first intracellular species is the 6-phospho-derivative [PMID 1100608]. Note that due to symmetry of D-mannitol and galactitol, their phosphorylation at either end produces the same molecule. When these molecules are phosphorylated at the 6 position by the PTS system, the resulting molecules are named D-mannitol 1-phosphate and galactitol 1-phosphate, respectively, by conventional nomenclature rules.

In all three cases this sugar alcohol phosphate becomes the substrate for a dehydrogenase that oxidizes its 2-alcohol group to a keto group. In the cases of D-mannitol and D-sorbitol, the resulting keto sugar phosphate is β-D-fructofuranose 6-phosphate, an intermediate of glycolysis, and hence it flows through the pathways of central metabolism to satisfy the cell's need for precursor metabolites, reducing power, and metabolic energy [PMID 6384188, 2111176].

In the case of galactitol 1-phosphate, however, the product of the dehydrogenation is D-tagatofuranose 6-phosphate, which becomes the substrate of a kinase and subsequently an aldolase (in a pair of reactions that parallel those of glycolysis) before it is converted into intermediates (D-glyceraldehyde 3-phosphate and glycerone phosphate) of glycolysis [PMID 8955298].
